Cullin-3 (gene CUL3, UniProt Q13618, HMDBP12790); also called CUL-3

Organism: Homo sapiens
Specific function: Core component of multiple cullin-RING-based BCR (BTB-CUL3-RBX1) E3 ubiquitin-protein ligase complexes which mediate the ubiquitination and subsequent proteasomal degradation of target proteins. BCR complexes and ARIH1 collaborate in tandem to mediate ubiquitination of target proteins (PubMed:27565346). As a scaffold protein may contribute to catalysis through positioning of the substrate and the ubiquitin-conjugating enzyme. The E3 ubiquitin-protein ligase activity of the complex is dependent on the neddylation of the cullin subunit and is inhibited by the association of the deneddylated cullin subunit with TIP120A/CAND1. The functional specificity of the BCR complex depends on the BTB domain-containing protein as the substrate recognition component. BCR(KLHL42) is involved in ubiquitination of KATNA1. BCR(SPOP) is involved in ubiquitination of BMI1/PCGF4, BRMS1, MACROH2A1 and DAXX, GLI2 and GLI3. Can also form a cullin-RING-based BCR (BTB-CUL3-RBX1) E3 ubiquitin-protein ligase complex containing homodimeric SPOPL or the heterodimer formed by SPOP and SPOPL; these complexes have lower ubiquitin ligase activity. BCR(KLHL9-KLHL13) controls the dynamic behavior of AURKB on mitotic chromosomes and thereby coordinates faithful mitotic progression and completion of cytokinesis. BCR(KLHL12) is involved in ER-Golgi transport by regulating the size of COPII coats, thereby playing a key role in collagen export, which is required for embryonic stem (ES) cells division: BCR(KLHL12) acts by mediating monoubiquitination of SEC31 (SEC31A or SEC31B) (PubMed:22358839, PubMed:27716508). BCR(KLHL3) acts as a regulator of ion transport in the distal nephron; by mediating ubiquitination of WNK4 (PubMed:23387299, PubMed:23453970, PubMed:23576762). The BCR(KLHL20) E3 ubiquitin ligase complex is involved in interferon response and anterograde Golgi to endosome transport: it mediates both ubiquitination leading to degradation and 'Lys-33'-linked ubiquitination (PubMed:20389280, PubMed:21840486, PubMed:21670212, PubMed:24768539). The BCR(KLHL21) E3 ubiquitin ligase complex regulates localization of the chromosomal passenger complex (CPC) from chromosomes to the spindle midzone in anaphase and mediates the ubiquitination of AURKB (PubMed:19995937). The BCR(KLHL22) ubiquitin ligase complex mediates monoubiquitination of PLK1, leading to PLK1 dissociation from phosphoreceptor proteins and subsequent removal from kinetochores, allowing silencing of the spindle assembly checkpoint (SAC) and chromosome segregation (PubMed:23455478). The BCR(KLHL22) ubiquitin ligase complex is also responsible for the amino acid-stimulated 'Lys-48' polyubiquitination and proteasomal degradation of DEPDC5. Through the degradation of DEPDC5, releases the GATOR1 complex-mediated inhibition of the TORC1 pathway (PubMed:29769719). The BCR(KLHL25) ubiquitin ligase complex is involved in translational homeostasis by mediating ubiquitination and subsequent degradation of hypophosphorylated EIF4EBP1 (4E-BP1) (PubMed:22578813). The BCR(KBTBD8) complex acts by mediating monoubiquitination of NOLC1 and TCOF1, leading to remodel the translational program of differentiating cells in favor of neural crest specification (PubMed:26399832). Involved in ubiquitination of cyclin E and of cyclin D1 (in vitro) thus involved in regulation of G1/S transition. Involved in the ubiquitination of KEAP1, ENC1 and KLHL41 (PubMed:15983046). In concert with ATF2 and RBX1, promotes degradation of KAT5 thereby attenuating its ability to acetylate and activate ATM. The BCR(KCTD17) E3 ubiquitin ligase complex mediates ubiquitination and degradation of TCHP, a down-regulator of cilium assembly, thereby inducing ciliogenesis (PubMed:25270598). The BCR(KLHL24) E3 ubiquitin ligase complex mediates ubiquitination of KRT14, controls KRT14 levels during keratinocytes differentiation, and is essential for skin integrity (PubMed:27798626). The BCR(KLHL18) E3 ubiquitin ligase complex mediates the ubiquitination of AURKA leading to its activation at the centrosome which is required for initiating mitotic entry (PubMed:23213400). The BCR(KEAP1) E3 ubiquitin ligase complex acts as a key sensor of oxidative and electrophilic stress by mediating ubiquitination and degradation of NFE2L2/NRF2, a transcription factor regulating expression of many cytoprotective genes (PubMed:15601839, PubMed:16006525). As part of the CUL3(KBTBD6/7) E3 ubiquitin ligase complex functions mediates 'Lys-48' ubiquitination and proteasomal degradation of TIAM1 (PubMed:25684205). By controlling the ubiquitination of that RAC1 guanine exchange factors (GEF), regulates RAC1 signal transduction and downstream biological processes including the organization of the cytoskeleton, cell migration and cell proliferation (PubMed:25684205).
Domains: Cullin (PF00888), Cullin_Nedd8 (PF10557)

Pathways:
Hedgehog signaling pathway (map04340); protein ubiquitination; Ubiquitin mediated proteolysis (map04120)

Associated metabolites:
Cyclin D1

Gene Ontology:
Biological process: protein polyubiquitination; positive regulation of protein ubiquitination; ER to Golgi vesicle-mediated transport; protein ubiquitination; protein destabilization; negative regulation of canonical Wnt receptor signaling pathway; anaphase-promoting complex-dependent proteasomal ubiquitin-dependent protein catabolic process; proteasomal ubiquitin-dependent protein catabolic process; Wnt receptor signaling pathway; cell projection organization; MAPK cascade; cell migration; COPII vesicle coating; integrin-mediated signaling pathway; liver morphogenesis; protein autoubiquitination; protein monoubiquitination; ubiquitin-dependent protein catabolic process; nuclear protein quality control by the ubiquitin-proteasome system; mitotic metaphase plate congression; post-translational protein modification; negative regulation of Rho protein signal transduction; positive regulation of cell proliferation; positive regulation of cytokinesis; positive regulation of mitotic cell cycle phase transition; positive regulation of mitotic metaphase/anaphase transition; stem cell division; stress fiber assembly; trophectodermal cellular morphogenesis; fibroblast apoptotic process; embryonic cleavage; gastrulation; intrinsic apoptotic signaling pathway; G1/S transition of mitotic cell cycle; negative regulation of transcription from RNA polymerase II promoter
Cellular component: mitotic spindle; polar microtubule; cullin-RING ubiquitin ligase complex; Cul3-RING ubiquitin ligase complex; cytosol; cytoplasm; extracellular vesicular exosome; plasma membrane; nucleus; membrane; Golgi apparatus; nucleoplasm; centrosome; spindle pole; sperm flagellum
Molecular function: cyclin binding; Notch binding; POZ domain binding; ubiquitin protein ligase activity; ubiquitin protein ligase binding

References:
PMID 14702039, PMID 15815621, PMID 15489334, PMID 9734811, PMID 20389280, PMID 17543862, PMID 19995937, PMID 10230407, PMID 10597293, PMID 14528312, PMID 22814378, PMID 23186163, PMID 21269460, PMID 9733711, PMID 9663463, PMID 8681378, PMID 10500095, PMID 11311237, PMID 12609982, PMID 15983046, PMID 15897469, PMID 15601839, PMID 17254749, PMID 17192413, PMID 18573101, PMID 18397884, PMID 16006525, PMID 19261606, PMID 22085717, PMID 21840486, PMID 21670212, PMID 22748208, PMID 23213400, PMID 22578813, PMID 22358839, PMID 23387299, PMID 23453970, PMID 24076655, PMID 23455478, PMID 23776465, PMID 23201271, PMID 24192928, PMID 25349211, PMID 25270598, PMID 25684205, PMID 26399832, PMID 27565346, PMID 26906416, PMID 27561354, PMID 27798626, PMID 29276004, PMID 29769719, PMID 22632832, PMID 23349464, PMID 22266938, PMID 25969726